ETFDH (Homo sapiens): relations recorded in Recon X
These relations were computed from reaction records, so a cited paper may support only one of the underlying steps.

ETFDH catalyses a step that follows the step catalysed by ALDH1B1 [PMID 10444348, 10453733, 11047755, 12049629]; ALDH2 [PMID 10444348, 10453733, 11047755, 12049629]; ALDH3A2 [PMID 10444348, 10453733, 11047755, 12049629]; ALDH7A1 [PMID 10444348, 10453733, 11047755, 12049629]; ALDH9A1 [PMID 10444348, 10453733, 11047755, 12049629]; CFAP410 [PMID 340460, 2115809, 2923620, 3338458, 8401296, 8549872 and 7 more]; COQ3 [PMID 1965190, 7380842, 10444348, 10777520, 11051212, 12049629]; ENTPD1 [PMID 3081514, 10444348, 12049629]; ENTPD3 [PMID 3081514, 10444348, 12049629]; ENTPD8 [PMID 3081514, 10444348, 12049629]; ETFA [PMID 3170610, 7601336, 10444348, 12049629]; ETFB [PMID 3170610, 7601336, 10444348, 12049629]; LEFTY1 [PMID 3597357, 9214289, 10444348, 12049629]; MARK1 [PMID 340460, 2115809, 2923620, 3338458, 8401296, 8549872 and 7 more]; PFKL [PMID 340460, 2115809, 2923620, 3338458, 8401296, 8549872 and 7 more]; PFKM [PMID 340460, 2115809, 2923620, 3338458, 8401296, 8549872 and 7 more]; PFKP [PMID 340460, 2115809, 2923620, 3338458, 8401296, 8549872 and 7 more]; PYCR1 [PMID 3597357, 9214289, 10444348, 12049629]; PYCR2 [PMID 3597357, 9214289, 10444348, 12049629]; PYCR3 [PMID 3597357, 9214289, 10444348, 12049629]; VNN1 [PMID 10444348, 10453733, 11047755, 12049629]; VNN2 [PMID 10444348, 10453733, 11047755, 12049629]; VNN3P [PMID 10444348, 10453733, 11047755, 12049629].
ETFDH catalyses a step that precedes the step catalysed by ALDH1B1 [PMID 10444348, 10453733, 11047755, 12049629]; ALDH2 [PMID 10444348, 10453733, 11047755, 12049629]; ALDH3A2 [PMID 10444348, 10453733, 11047755, 12049629]; ALDH7A1 [PMID 10444348, 10453733, 11047755, 12049629]; ALDH9A1 [PMID 10444348, 10453733, 11047755, 12049629]; CFAP410 [PMID 340460, 2115809, 2923620, 3338458, 8401296, 8549872 and 7 more]; ENTPD1 [PMID 3081514, 10444348, 12049629]; ENTPD3 [PMID 3081514, 10444348, 12049629]; ENTPD8 [PMID 3081514, 10444348, 12049629]; ETFA [PMID 3170610, 7601336, 10444348, 12049629]; ETFB [PMID 3170610, 7601336, 10444348, 12049629]; LEFTY1 [PMID 3597357, 9214289, 10444348, 12049629]; MARK1 [PMID 340460, 2115809, 2923620, 3338458, 8401296, 8549872 and 7 more]; PFKL [PMID 340460, 2115809, 2923620, 3338458, 8401296, 8549872 and 7 more]; PFKM [PMID 340460, 2115809, 2923620, 3338458, 8401296, 8549872 and 7 more]; PFKP [PMID 340460, 2115809, 2923620, 3338458, 8401296, 8549872 and 7 more]; PYCR1 [PMID 3597357, 9214289, 10444348, 12049629]; PYCR2 [PMID 3597357, 9214289, 10444348, 12049629]; PYCR3 [PMID 3597357, 9214289, 10444348, 12049629]; VNN1 [PMID 10444348, 10453733, 11047755, 12049629]; VNN2 [PMID 10444348, 10453733, 11047755, 12049629]; VNN3P [PMID 10444348, 10453733, 11047755, 12049629].
ETFDH controls consumption of coenzyme Q10 [PMID 1327877, 4288886, 10444348, 12049629].
ETFDH controls production of ubiquinol-10 [PMID 10444348, 12049629].